Target: HNRNPCL1
Organism: Homo sapiens
Identifier: O60812
Protein name: Heterogeneous nuclear ribonucleoprotein C-like 1

Regulation collected from pathway and interaction resources:
1. Binding partners, no direction known: HNRNPC [HINT, HuRI, IntAct; PMID 33961781, 32296183]; HNRNPCL2 [HINT, HuRI, IntAct; PMID 33961781, 32296183]; RALY [HINT, HuRI; PMID 33961781]

Intercellular roles and location: intracellular